# Calpain-9 (gene CAPN9, UniProt O14815, HMDBP07549, locus 1q42.11-q42.3); also called Digestive tract-specific calpain, New calpain 4, Protein CG36, nCL-4

Organism: Homo sapiens
EC: 3.4.22.-
Location: Cytoplasmic
General function: Involved in calcium-dependent cysteine-type endopeptidase activity
Specific function: Calcium-regulated non-lysosomal thiol-protease
Domains: Calpain_III (PF01067), Peptidase_C2 (PF00648)

## Associated metabolites
Calcium

## Gene Ontology
Component: intracellular; cell part
Function: cation binding; calcium-dependent cysteine-type endopeptidase activity; cysteine-type endopeptidase activity; endopeptidase activity; peptidase activity, acting on l-amino acid peptides; peptidase activity; calcium ion binding; hydrolase activity; catalytic activity; binding; metal ion binding; ion binding
Process: macromolecule metabolic process; metabolic process; protein metabolic process; proteolysis

## References
PMID 16710414, PMID 9524069, PMID 10835488